MNXR164500: reaction in the MetaNetX namespace

Reaction: an [RNA]-3'-guanosine-3'-phosphate = an [RNA]-3'-guanosine-2',3'-cyclophosphate + H2O
Not balanced or not checked.
Compounds:
- an [RNA]-3'-guanosine-3'-phosphate (MNXM1101039; metacycM:RNA-3prime-Guanosine-3prime-P), C10H11N5O11P2*, charge -3, SMILES [*]OP(=O)([O-])OC[C@H]1O[C@@H](N2C=NC3=C2N=C(N)NC3=O)[C@H](O)[C@@H]1OP(=O)([O-])[O-]
- an [RNA]-3'-guanosine-2',3'-cyclophosphate (MNXM1101040; metacycM:RNA-3-Guanosine-23-Cyclophosphate), C10H10N5O10P2*, charge -2, SMILES [*]OP(=O)([O-])OC[C@H]1O[C@@H](N2C=NC3=C2N=C(N)NC3=O)[C@@H]2OP(=O)([O-])O[C@@H]21
- H2O (WATER; mnx:WATER), H2O, charge 0, SMILES [H]O[H]

The same reaction in each source database:
- MetaCyc RXN-19927: an [RNA]-3'-guanosine-2',3'-cyclophosphate + H2O => an [RNA]-3'-guanosine-3'-phosphate + H+
- ModelSEED rxn40721: H2O + RNA-3-Guanosine-23-Cyclophosphate = H+ + RNA-3prime-Guanosine-3prime-P
